Automatic matches of the figure's words to Homo sapiens gene names (unchecked): APC, AN, CTNNB1, MAL, CCNB1, CDK1

Caption: 姜黄素通过Wnt/β-catenin信号通路诱导人晶状体上皮细胞凋亡和细胞周期阻滞Curcumin induces human lens epithelial cell apoptosis and cell cycle arrest by inhibiting Wnt/β-catenin signaling pathway.
Paper: 姜黄素通过Wnt/β-catenin信号通路诱导人晶状体上皮细胞的凋亡和细胞周期阻滞. , et al. Nan Fang Yi Ke Da Xue Xue Bao. 2021 May 20;41(5):722-728. PMC8214965, F5
Pathway figure: 姜黄素通过Wnt/Beta-catenin信号通路诱导人晶状体上皮细胞的凋亡和细胞周期阻滞
